Pathway: IMP biosynthesis via de novo pathway
Organism: Staphylococcus aureus (strain Newman)

Class: Purine metabolism

Sub-pathway: 5-amino-1-(5-phospho-D-ribosyl)imidazole from N(2)-formyl-N(1)-(5-phospho-D-ribosyl)glycinamide
Step 1 of 2: Phosphoribosylformylglycinamidine synthase subunit PurL, gene purL (NWMN_0937), UniProt A6QFS7, EC 6.3.5.3
  N(2)-formyl-N(1)-(5-phospho-beta-D-ribosyl)glycinamide + L-glutamine + ATP + H2O = 2-formamido-N(1)-(5-O-phospho-beta-D-ribosyl)acetamidine + L-glutamate + ADP + phosphate + H(+) [RHEA:17129]
  Location: Cytoplasm
  Evidence for the pathway: by sequence model
Step 2 of 2: Phosphoribosylformylglycinamidine cyclo-ligase, gene purM (NWMN_0939), UniProt A6QFS9, EC 6.3.3.1
  2-formamido-N(1)-(5-O-phospho-beta-D-ribosyl)acetamidine + ATP = 5-amino-1-(5-phospho-beta-D-ribosyl)imidazole + ADP + phosphate + H(+) [RHEA:23032]
  Location: Cytoplasm
  Evidence for the pathway: by sequence model

Sub-pathway: 5-amino-1-(5-phospho-D-ribosyl)imidazole-4-carboxamide from 5-amino-1-(5-phospho-D-ribosyl)imidazole-4-carboxylate
Step 1 of 2: Phosphoribosylaminoimidazole-succinocarboxamide synthase, gene purC (NWMN_0935), UniProt A6QFS5, EC 6.3.2.6
  5-amino-1-(5-phospho-D-ribosyl)imidazole-4-carboxylate + L-aspartate + ATP = (2S)-2-[5-amino-1-(5-phospho-beta-D-ribosyl)imidazole-4-carboxamido]succinate + ADP + phosphate + 2 H(+) [RHEA:22628]
  Evidence for the pathway: by sequence model

Sub-pathway: 5-formamido-1-(5-phospho-D-ribosyl)imidazole-4-carboxamide from 5-amino-1-(5-phospho-D-ribosyl)imidazole-4-carboxamide (10-formyl THF route)
Step 1 of 1: Bifunctional purine biosynthesis protein PurH, gene purH (NWMN_0941), UniProt A6QFT1, EC 2.1.2.3, 3.5.4.10
  (6R)-10-formyltetrahydrofolate + 5-amino-1-(5-phospho-beta-D-ribosyl)imidazole-4-carboxamide = 5-formamido-1-(5-phospho-D-ribosyl)imidazole-4-carboxamide + (6S)-5,6,7,8-tetrahydrofolate [RHEA:22192]
  IMP + H2O = 5-formamido-1-(5-phospho-D-ribosyl)imidazole-4-carboxamide [RHEA:18445]
  Evidence for the pathway: by sequence model

Sub-pathway: IMP from 5-formamido-1-(5-phospho-D-ribosyl)imidazole-4-carboxamide
Step 1 of 1: Bifunctional purine biosynthesis protein PurH, gene purH (NWMN_0941), UniProt A6QFT1, EC 2.1.2.3, 3.5.4.10
  (6R)-10-formyltetrahydrofolate + 5-amino-1-(5-phospho-beta-D-ribosyl)imidazole-4-carboxamide = 5-formamido-1-(5-phospho-D-ribosyl)imidazole-4-carboxamide + (6S)-5,6,7,8-tetrahydrofolate [RHEA:22192]
  IMP + H2O = 5-formamido-1-(5-phospho-D-ribosyl)imidazole-4-carboxamide [RHEA:18445]
  Evidence for the pathway: by sequence model
